# crls-1, Protein CRLS-1 (Caenorhabditis elegans)

Lipid-related gene in the LIPID MAPS Proteome Database (LMP008072). Gene ID 184910. UniProt O01916.

Synonyms: CELE_F23H11.9
EC Number: 2.7.8.-;
Catalytic Activity: 2 Phosphatidylglycerol = diphosphatidylglycerol + glycerol.
Function: Catalyzes the reversible phosphatidyl group transfer from one phosphatidylglycerol molecule to another to form cardiolipin (CL) (diphosphatidylglycerol) and glycerol
Function: Catalyzes the reversible phosphatidyl group transfer from one phosphatidylglycerol molecule to another to form cardiolipin (CL) (diphosphatidylglycerol) and glycerol. {ECO:0000250}.
Similarity: Belongs to the CDP-alcohol phosphatidyltransferase class-I family
Similarity: Belongs to the CDP-alcohol phosphatidyltransferase class-I family. {ECO:0000305}.
Subcellular Location: Mitochondrion inner membrane {ECO:0000250}; Multi-pass membrane protein {ECO:0000250}.
Subcellular Location: Mitochondrion inner membrane ; Multi-pass membrane protein .
KEGG pathways: Glycerophospholipid metabolism; Metabolic pathways
Reactome pathways: Acyl chain remodelling of PG; Glycerophospholipid biosynthesis; Metabolism; Metabolism of lipids and lipoproteins; Phospholipid metabolism; Synthesis of CL
GO function: cardiolipin synthase activity (IMP)
GO process: cardiolipin biosynthetic process (IMP); regulation of cell proliferation (IMP); regulation of mitochondrial membrane potential (IMP)
GO component: integral component of membrane (IEA); mitochondrial inner membrane (IEA); mitochondrion (ISS)
Domains: CDP-alcohol phosphatidyltransferase